BioModels BIOMD0000000661: Webb2002 - Fas/FasL mediated tumor T-cell interaction

Organism: Homo sapiens
Publication: PMID 12208611
Annotated as: GO:1902044, PW:0000106, GO:0002418

Webb2002 - Fas/FasL mediated tumor T-cell interaction
This deterministic model of immunological surveillance involving tumour cell–T-lymphocyte interaction, cell surface expression of Fas/FasL, and their secreted soluble forms.
This model is described in the article:
Cells behaving badly: a theoretical model for the Fas/FasL system in tumour immunology.
Webb SD, Sherratt JA, Fish RG.
Math Biosci 2002 Sep-Oct; 179(2): 113-129
Abstract:
One proposed mechanism of tumour escape from immune surveillance is tumour up-regulation of the cell surface ligand FasL, which can lead to apoptosis of Fas receptor (Fas) positive lymphocytes. Based upon this 'counterattack', we have developed a mathematical model involving tumour cell-lymphocyte interaction, cell surface expression of Fas/FasL, and their secreted soluble forms. The model predicts that (a) the production of soluble forms of Fas and FasL will lead to the down-regulation of the immune response; (b) matrix metalloproteinase (MMP) inactivation should lead to increased membrane FasL and result in a higher rate of Fas-mediated apoptosis for lymphocytes than for tumour cells. Recent studies on cancer patients lend support for these predictions. The clinical implications are two-fold. Firstly, the use of broad spectrum MMP inhibitors as anti-angiogenic agents may be compromised by their adverse effect on tumour FasL up-regulation. Also, Fas/FasL interactions may have an impact on the outcome of numerous ongoing immunotherapeutic trials since the final common pathway of all these approaches is the transduction of death signals within the tumour cell.

Compartments: compartment (size 1) ; Tumour cell (size 1) NCIT:C12922; T-Lymphocyte cell (size 1) NCIT:C104083

Species
- T-cells (T) [compartment]: symbol T; initial 500; NCIT:C104083
- mFasL (LT) [compartment]: symbol LT; initial 0; CHEBI:17089; NCIT:C14070; UniProt P48023 FASLG
- FasR (RT) [T-Lymphocyte cell]: symbol RT; initial 10000; UniProt P25445 FAS; NCIT:C14070
- Tumour cells (m) [compartment]: symbol m; initial 500; NCIT:C12922
- mFasL (Lm) [Tumour cell]: symbol Lm; initial 1000; CHEBI:17089; NCIT:C14070; UniProt P48023 FASLG
- FasR (Rm) [Tumour cell]: symbol Rm; initial 1000; UniProt P25445 FAS; NCIT:C14070
- sFasL (SL) [compartment]: symbol SL; initial 0; PR:000000547

Reactions
1. T-cell degradation: T-cells (T) [compartment] => (nothing)
   modifiers: Tumour cells (m) [compartment] (raises the rate), mFasL (Lm) [Tumour cell] (raises the rate), FasR (RT) [T-Lymphocyte cell] (raises the rate)
   rate = Function_for_T_cell_degradation(k1, m, T, Lm, RT)
   NCIT:C17557
   1 is version of http://purl.obolibrary.org/obo/IDOMAL_0000393
2. Tumour cell degradation: Tumour cells (m) [compartment] => (nothing)
   modifiers: T-cells (T) [compartment] (raises the rate), mFasL (LT) [compartment] (raises the rate), FasR (Rm) [Tumour cell] (raises the rate)
   rate = Function_for_tumour_cell_degradation(k1, m, T, LT, Rm)
   NCIT:C17557
3. SL degradation: sFasL (SL) [compartment] => (nothing)
   rate = compartment * k11 * SL
4. Lm synthesis: (nothing) => mFasL (Lm) [Tumour cell]
   rate = Tumour_cell * Constant_flux__irreversible(k10)
   NCIT:C61408
5. RT synthesis: (nothing) => FasR (RT) [T-Lymphocyte cell]
   rate = T_Lymphocyte_cell * Constant_flux__irreversible(k6)
   GO:0032800
6. Rm synthesis: (nothing) => FasR (Rm) [Tumour cell]
   rate = Tumour_cell * Constant_flux__irreversible(k6)
   GO:0032800
7. RT degradation: FasR (RT) [T-Lymphocyte cell] => (nothing)
   rate = T_Lymphocyte_cell * k7 * RT
8. Rm degradation: FasR (Rm) [Tumour cell] => (nothing)
   rate = Tumour_cell * k7 * Rm
9. LT synthesis: (nothing) => mFasL (LT) [compartment]
   modifiers: T-cells (T) [compartment] (raises the rate), Tumour cells (m) [compartment] (raises the rate)
   rate = compartment * Function_for_LT_synthesis(k2, T, m)
   NCIT:C61408
10. RT degradation (SL modifier): FasR (RT) [T-Lymphocyte cell] => (nothing)
   modifier: sFasL (SL) [compartment] (raises the rate)
   rate = Function_for_RT_degradation__SL_modifier(k8, RT, SL)
11. Rm degradation (SL modifier): FasR (Rm) [Tumour cell] => (nothing)
   modifier: sFasL (SL) [compartment] (raises the rate)
   rate = Function_for_Rm_degradation__SL_modifier(k8, Rm, SL)
12. LT degradation: mFasL (LT) [compartment] => (nothing)
   rate = compartment * Function_for_LT_degradation(k4, k3, LT)
   NCIT:C18164
13. Lm degradation: mFasL (Lm) [Tumour cell] => (nothing)
   rate = Tumour_cell * Function_for_Lm_degradation(k3, k4, Lm)
   NCIT:C18164
14. LT degradation (m, T and Rm modifiers): mFasL (LT) [compartment] => (nothing)
   modifiers: Tumour cells (m) [compartment] (raises the rate), T-cells (T) [compartment] (raises the rate), FasR (Rm) [Tumour cell] (raises the rate)
   rate = Function_for_LT_degradation__m__T_and_Rm_modifiers(k5, m, T, LT, Rm)
   NCIT:C20139
   NCIT_C20139
15. Lm degradation (m, T and RT modifiers): mFasL (Lm) [Tumour cell] => (nothing)
   modifiers: Tumour cells (m) [compartment] (raises the rate), T-cells (T) [compartment] (raises the rate), FasR (RT) [T-Lymphocyte cell] (raises the rate)
   rate = Function_for_Lm_degradation__m__T_and_RT_modifiers(k5, m, T, Lm, RT)
   NCIT:C20139
16. SL formation: (nothing) => sFasL (SL) [compartment]
   modifiers: mFasL (Lm) [Tumour cell] (raises the rate), Tumour cells (m) [compartment] (raises the rate), mFasL (LT) [compartment] (raises the rate), T-cells (T) [compartment] (raises the rate)
   rate = Function_for_SL_synthesis(k3, Lm, m, LT, T)
   NCIT:C18164
   1 has property Systems Biology Ontology SBO:0000178
17. SL degradation (Rm, m, RT, T and SL modifiers): sFasL (SL) [compartment] => (nothing)
   modifiers: FasR (Rm) [Tumour cell] (raises the rate), Tumour cells (m) [compartment] (raises the rate), FasR (RT) [T-Lymphocyte cell] (raises the rate), T-cells (T) [compartment] (raises the rate)
   rate = Function_for_SL_degradation__Rm__m__RT__T_and_SL_modifiers(k9, Rm, m, RT, T, SL)
   1 is version of NCIt NCIT_C20139

Functions
- Constant_flux__irreversible(v) = v
- Function_for_T_cell_degradation(k1, m, T, Lm, RT) = k1 * m * T * Lm * RT
- Function_for_tumour_cell_degradation(k1, m, T, LT, Rm) = k1 * m * T * LT * Rm
- Function_for_LT_synthesis(k2, T, m) = k2 * T * m
- Function_for_RT_degradation__SL_modifier(k8, RT, SL) = k8 * RT * SL
- Function_for_Rm_degradation__SL_modifier(k8, Rm, SL) = k8 * Rm * SL
- Function_for_LT_degradation(K4, k3, LT) = (K4 + k3) * LT
- Function_for_Lm_degradation(k3, k4, Lm) = (k3 + k4) * Lm
- Function_for_LT_degradation__m__T_and_Rm_modifiers(k5, m, T, LT, Rm) = k5 * m * T * LT * Rm
- Function_for_Lm_degradation__m__T_and_RT_modifiers(k5, m, T, Lm, RT) = k5 * m * T * Lm * RT
- Function_for_SL_synthesis(k3, Lm, m, LT, T) = k3 * (Lm * m + LT * T)
- Function_for_SL_degradation__Rm__m__RT__T_and_SL_modifiers(k9, Rm, m, RT, T, SL) = k9 * (Rm * m + RT * T) * SL

Parameters
k1 = 8.38e-10; k2 = 0.006; k3 = 5.9413; k4 = 0.35; k5 = 2.52e-09; k6 = 2244; k7 = 0.35; k8 = 1.92e+10; k9 = 8.73e+09; k10 = 3110; k11 = 13.9